Cardiovascular disease, lipid metabolism, molecular transport
Transcriptome responses to heat stress in hypothalamus of a meat-type chicken. Hongyan Sun, et al. J Anim Sci Biotechnol. 2015;6(1):6. PMC4359534, F7

Cardiovascular disease, lipid metabolism, molecular transport. Pathway analysis of gene functions in broiler hypothalamus transcriptome in response to acute heat stress. Red color shows up-regulation and green color shows down-regulation (IPA). The intensity of green and red molecule colors indicates the degree of down or upregulation, respectively. White molecules are not differential expression, but are included to illustrate association with significantly up-regulated and down-regulated genes.

Candidate Homo sapiens genes, from OCR of the figure and alias matching: EMP1, EDN3, FABP7, DBI, INSIG1, BMP3, CETP, LIPG
